Set: CHRISTIANSON_ANAC102_UP
Species: Arabidopsis thaliana
Database: PlantGSEA
Description: Up-regulated in ANAC102 overexpressing lines (Table S1 PubmedID:19176720)

Low-oxygen stress imposed by field waterlogging is a serious impediment to plant germination and growth. Plants respond to waterlogging with a complex set of physiological responses regulated at the transcriptional, cellular, and tissue levels. The Arabidopsis (Arabidopsis thaliana) NAC domain-containing gene ANAC102 was shown to be induced under 0.1% oxygen within 30 min in both roots and shoots as well as in 0.1% oxygen-treated germinating seeds. Overexpression of ANAC102 altered the expression of a number of genes, including many previously identified as being low-oxygen responsive. Decreasing ANAC102 expression had no effect on global gene transcription in plants but did alter expression patterns in low-oxygen-stressed seeds. Increasing or decreasing the expression of ANAC102 did not affect adult plant survival of low-oxygen stress. Decreased ANAC102 expression significantly decreased germination efficiency following a 0.1% oxygen treatment, but increased expression had no effect on germination. This protective role during germination appeared to be specific to low-oxygen stress, implicating ANAC102 as an important regulator of seed germination under flooding.
Authors: Liming Lai and Xijin Ge
Collection: Literature

Genes (113):
UGT74F2, PGDH, AT2G25450, AT1G11170, SWEET4, CIPK3, AAC2, SUS1, AT4G33540, ABCC9, ChlAKR, RTFL5, SUS3, AT2G37870, NAC102, RVE2, AT1G60730, PGIP2, AT5G61570, AT5G16450, RRG, GOX3, ADH1, tny, UPI,
UGT76E11, LACS7, CORI3, ECT4, SAUR36, AT2G23910, AT1G28600, Phox4, AT4G21580, SBT3.3, AT1G23205, THA2, AT4G17840, CYP72A8, AT5G13360, ACHT5, AT5G50915, AT5G38910, PPDK, ASG1, AIR3, SPL9, AT5G43260, AT2G17500, BGLU10,
CAX7, LTP3, HSP70, DTX1, ASP3, AT3G02900, AT2G28400, UGT84A3, ELIP2, CAD1, AT5G03490, LTI30, AT1G68570, AAP1, CER1, COX17, ALF5, AT1G10585, AT3G27870, AT2G48020, AT4G22530, AT3G02480, BGLU11, AT1G62510, AT5G22860,
XTH30, UMAMIT6, AT2G05540, GSTZ1, UGT87A2, TSBtype2, CAX3, AT1G09500, CLT3, AKR4C8, AT1G34630, MES16, UGT75B1, AT3G10910, ATC, EXPA10, ALDH7B4, AT3G04000, AT2G14520, MES18, AT4G31860, RD2, AT4G23680, PDF2.1, GBF6,
AT5G43450, AT3G20300, CIPK9, RAB18, CID9, AT3G07720, ABCC10, UGT71B1, RGF9, VTE1, LTP4, AT1G07040, AT1G53100
